A KEGG ortholog group

Pathways
- Ribosome (map03010)

Functional classification
- KEGG Orthology (KO) > Brite Hierarchies > Protein families: genetic information processing > Ribosome
- Ribosome > Ribosomal proteins > Mitochondria/ Chloroplast > Small subunit
- Ribosomal proteins [br01610.html] > Ribosomal proteins in prokaryotes and eukaryotes

The ortholog described above: small subunit ribosomal protein S27
KEGG ortholog K17406
Symbol: MRPS27

Genes in model organisms
- Homo sapiens (human): MRPS27
- Mus musculus (house mouse): Mrps27
- Drosophila melanogaster (fruit fly): CG4882
- Caenorhabditis elegans (nematode): mrps-27
- Danio rerio (zebrafish): mrps27

Cross-references
- GO: 0005763

References
- Tang T et al. hNOA1 interacts with complex I and DAP3 and regulates mitochondrial respiration and apoptosis. J Biol Chem 284:5414-24 (2009) PMID:19103604
- Cavdar Koc E et al. The small subunit of the mammalian mitochondrial ribosome. Identification of the full complement of ribosomal proteins present. J Biol Chem 276:19363-74 (2001) PMID:11279123
